# 15-hydroxyprostaglandin-D dehydrogenase (NADP+)
EC 1.1.1.196
Class: Oxidoreductases > Acting on the CH-OH group of donors > With NAD+ or NADP+ as acceptor
Systematic name: (5Z,13E)-(15S)-9alpha,15-dihydroxy-11-oxoprosta-5,13-dienoate:NADP+ 15-oxidoreductase
Also called: prostaglandin-D 15-dehydrogenase (NADP+); dehydrogenase, prostaglandin D2; NADP+-PGD2 dehydrogenase; dehydrogenase, 15-hydroxyprostaglandin (nicotinamide adenine dinucleotide phosphate); 15-hydroxy PGD2 dehydrogenase; 15-hydroxyprostaglandin dehydrogenase (NADP+); NADP+-dependent 15-hydroxyprostaglandin dehydrogenase; prostaglandin D2 dehydrogenase; NADP+-linked 15-hydroxyprostaglandin dehydrogenase; NADP+-specific 15-hydroxyprostaglandin dehydrogenase; NADP+-linked prostaglandin D2 dehydrogenase; 15-hydroxyprostaglandin-D dehydrogenase (NADP+)

Reaction
- (5Z,13E)-(15S)-9alpha,15-dihydroxy-11-oxoprosta-5,13-dienoate + NADP+ = (5Z,13E)-9alpha-hydroxy-11,15-dioxoprosta-5,13-dienoate + NADPH + H+

Reactions in KEGG
- Prostaglandin F2alpha + NAD+ <=> 15-Keto-prostaglandin F2alpha + NADH + H+ (R02683)
- Prostaglandin D2 + NADP+ <=> (5Z,13E)-9alpha-Hydroxy-11,15-dioxoprosta-5,13-dienoate + NADPH + H+ (R02800)

Substrates
- (5Z,13E)-(15S)-9alpha,15-dihydroxy-11-oxoprosta-5,13-dienoate; NADP+

Products
- (5Z,13E)-9alpha-hydroxy-11,15-dioxoprosta-5,13-dienoate; NADPH; H+

Pathways
- Arachidonic acid metabolism (map00590)

Comment
- Specific for prostaglandins D [cf. EC 1.1.1.141 15-hydroxyprostaglandin dehydrogenase (NAD+) and EC 1.1.1.197 15-hydroxyprostaglandin dehydrogenase (NADP+)].

History
- EC 1.1.1.196 created 1984, modified 1990

References
- Watanabe K et al. An NADP-linked prostaglandin D dehydrogenase in swine brain. J Biol Chem 255:1779-82 (1980) PMID:7354056
